Organism: Mycolicibacterium smegmatis (strain ATCC 700084 / mc(2)155) (Mycobacterium smegmatis)

Sub-pathway: 5-amino-1-(5-phospho-D-ribosyl)imidazole-4-carboxamide from 5-amino-1-(5-phospho-D-ribosyl)imidazole-4-carboxylate
Step 1 of 2: Phosphoribosylaminoimidazole-succinocarboxamide synthase, gene purC (MSMEG_5841), UniProt A0R4I0, EC 6.3.2.6
  5-amino-1-(5-phospho-D-ribosyl)imidazole-4-carboxylate + L-aspartate + ATP = (2S)-2-[5-amino-1-(5-phospho-beta-D-ribosyl)imidazole-4-carboxamido]succinate + ADP + phosphate + 2 H(+) [RHEA:22628]
  Evidence for the pathway: by sequence model

Sub-pathway: N(2)-formyl-N(1)-(5-phospho-D-ribosyl)glycinamide from N(1)-(5-phospho-D-ribosyl)glycinamide (formate route)
Step 1 of 1: Formate-dependent phosphoribosylglycinamide formyltransferase, gene purT (MSMEG_5274), UniProt A0R2Y2, EC 6.3.1.21
  N(1)-(5-phospho-beta-D-ribosyl)glycinamide + formate + ATP => N(2)-formyl-N(1)-(5-phospho-beta-D-ribosyl)glycinamide + ADP + phosphate + H(+) [RHEA:24829]
  Function: Involved in the de novo purine biosynthesis. Catalyzes the transfer of formate to 5-phospho-ribosyl-glycinamide (GAR), producing 5-phospho-ribosyl-N-formylglycinamide (FGAR). Formate is provided by PurU via hydrolysis of 10-formyl-tetrahydrofolate.
  Evidence for the pathway: by sequence model

Pathway: IMP biosynthesis via de novo pathway (purine metabolism) in Mycolicibacterium smegmatis (strain ATCC 700084 / mc(2)155) (Mycobacterium smegmatis).
